Automatic matches of the figure's words to Homo sapiens gene names (unchecked): CHD1L, SHMT2, CNOT2, ASNS, GER, ACD, LINC01118

Caption: Five functional lncRNA-mRNA trans regulatory network. a TTR-lncRNAs-mRNA trans regulatory sub-network1: ubiquitin mediated proteolysis and cell cycle; b TTR-lncRNAs-mRNA trans regulatory sub-network2: DNA replication and cell cycle; c TTR-lncRNAs-mRNA trans regulatory sub-network3: mRNA splicing via spliceosome, RNA transport, protein translation and apoptosis mediated by MAPK and NFκB pathway; d TTR-lncRNAs-mRNA trans regulatory sub-network4: Oxidative phosphorylation regulation; e TTR-lncRNAs-mRNA trans regulatory sub-network5: transcriptional regulation and DNA repair
Paper: Transcriptome analysis identified a novel 3-LncRNA regulatory network of transthyretin attenuating glucose induced hRECs dysfunction in diabetic retinopathy. Jun Shao, et al. BMC Med Genomics. 2019;12:134. PMC6794807, F9
Pathway figure: Five functional lncRNA-mRNA trans regulatory network
